MAN2A2 (mannosidase, alpha, class 2A, member 2)
Signalling relations curated in SPIKE. Organism: Homo sapiens.

- Interacts with: GIT1 (IP) [PMID 16169070]; VIM (IP) [PMID 16169070]; ELP1 (IP) [PMID 16169070]; CHD3 (IP) [PMID 16169070]; LUC7L2 (IP) [PMID 16169070]; PIK3R4 (Y2H) [PMID 16169070]